EC 2.8.3.8, acetate CoA-transferase (SABIO-RK enzyme)
Other names: acyl-CoA:acetate CoA-transferase; acetate coenzyme A-transferase; butyryl CoA:acetate CoA transferase; butyryl coenzyme A transferase; succinyl-CoA:acetate CoA transferase
Class: Transferases > Transferring sulfur-containing groups > CoA-transferases

Reactions measured:
- Acetate + Acyl-CoA <-> Acetyl-CoA + Fatty acid anion
- Acetate + Butanoyl-CoA <-> Acetyl-CoA + Butanoate
- Acetate + Acetoacetyl-CoA <-> Acetyl-CoA + Acetoacetate